dotriacontanoyl-CoA (cpd48148) in ModelSEED biochemistry

formula C53H94N7O17P3S, charge -4, mass 1226.344; SMILES CCCCCCCCCCCCCCCCCCCCCCCCCCCCCCCC(=O)SCCNC(=O)CCNC(=O)[C@H](O)C(C)(C)COP(=O)([O-])OP(=O)([O-])OC[C@H]1O[C@@H](n2cnc3c(N)ncnc32)[C@H](O)[C@@H]1OP(=O)([O-])[O-]; InChIKey XHVPDLOCYYOASO-YQUCNGBHSA-J

Synonyms: lacceroyl-CoA

MetaCyc CPD-22011

Formed in:
- NADPH + H+ + trans-dotriaconta-2-enoyl-CoA => NADP + dotriacontanoyl-CoA (rxn57109)
Consumed in:
- H+ + Malonyl-CoA + dotriacontanoyl-CoA <=> CoA + CO2 + 3-oxotetratriacontanoyl-CoA (rxn58934)